A mathematical model

Component EGF
  values: EGF = 10
Component pro_EGFR
  values: pro_EGFR = 68190.2
Component EGFR
  values: EGFR = 68190.2
  d(EGFR)/dtime = k2_EGF_EGFR * EGF_EGFR + EGFR_turnover * (pro_EGFR - EGFR) - k1_EGF_EGFR * EGF * EGFR
Component EGF_EGFR
  values: EGF_EGFR = 0
  d(EGF_EGFR)/dtime = k1_EGF_EGFR * EGF * EGFR - (k2_EGF_EGFR * EGF_EGFR + k1_EGFR_phosphorylation * EGF_EGFR)
Component pEGFR
  values: pEGFR = 0
  d(pEGFR)/dtime = k1_EGFR_phosphorylation * EGF_EGFR + k1_Akt_phosphorylation * pEGFR_Akt + k2_pEGFR_Akt * pEGFR_Akt - (k1_pEGFR_degradation * pEGFR + k1_pEGFR_Akt * pEGFR * Akt)
Component pEGFR_Akt
  values: pEGFR_Akt = 0
  d(pEGFR_Akt)/dtime = k1_pEGFR_Akt * pEGFR * Akt - (k2_pEGFR_Akt * pEGFR_Akt + k1_Akt_phosphorylation * pEGFR_Akt)
Component Akt
  values: Akt = 0.043309
  d(Akt)/dtime = k2_pEGFR_Akt * pEGFR_Akt + k1_pAkt_dephosphorylation * pAkt - k1_pEGFR_Akt * pEGFR * Akt
Component pAkt
  values: pAkt = 0
  d(pAkt)/dtime = k1_Akt_phosphorylation * pEGFR_Akt + k2_pAkt_S6 * pAkt_S6 + k1_S6_phosphorylation * pAkt_S6 - (k1_pAkt_dephosphorylation * pAkt + k1_pAkt_S6 * pAkt * S6)
Component pAkt_S6
  values: pAkt_S6 = 0
  d(pAkt_S6)/dtime = k1_pAkt_S6 * pAkt * S6 - (k2_pAkt_S6 * pAkt_S6 + k1_S6_phosphorylation * pAkt_S6)
Component S6
  values: S6 = 3.54317
  d(S6)/dtime = k2_pAkt_S6 * pAkt_S6 + k1_pS6_dephosphorylation * pS6 - k1_pAkt_S6 * pAkt * S6
Component pS6
  values: pS6 = 0
  d(pS6)/dtime = k1_S6_phosphorylation * pAkt_S6 - k1_pS6_dephosphorylation * pS6
Component model_parameters
  values: k2_EGF_EGFR = 0.040749 first order rate constant, k1_EGF_EGFR = 0.00673816 first order rate constant, EGFR_turnover = 0.000106386 first order rate constant, k1_S6_phosphorylation = 0.00121498 first order rate constant, k1_pS6_dephosphorylation = 0.00113102 first order rate constant, k1_pAkt_S6 = 2.10189e-06 first order rate constant, k2_pAkt_S6 = 5.1794e-15 first order rate constant, k1_Akt_phosphorylation = 0.0305684 first order rate constant, k1_pAkt_dephosphorylation = 0.0327962 first order rate constant, k1_pEGFR_Akt = 1.5543e-05 first order rate constant, k2_pEGFR_Akt = 0.00517473 first order rate constant, k1_pEGFR_degradation = 0.0997194 first order rate constant, k1_EGFR_phosphorylation = 0.0192391 first order rate constant

This is Decoupling of receptor and downstream signals in the Akt pathway by its low-pass filter characteristics (CellML model).

Publication: PMID 20664065

This CellML model runs in both COR and OpenCell to replicate the published results (figure 7) with L=1.0nM and the model's parameter values taken as the median of the estimated parameters given on pages 8 and 9 of the supplementary material. The units have been checked and they are consistent.
ABSTRACT: In cellular signal transduction, the information in an external stimulus is encoded in temporal patterns in the activities of signaling molecules; for example, pulses of a stimulus may produce an increasing response or may produce pulsatile responses in the signaling molecules. Here, we show how the Akt pathway, which is involved in cell growth, specifically transmits temporal information contained in upstream signals to downstream effectors. We modeled the epidermal growth factor (EGF)-dependent Akt pathway in PC12 cells on the basis of experimental results. We obtained counterintuitive results indicating that the sizes of the peak amplitudes of receptor and downstream effector phosphorylation were decoupled; weak, sustained EGF receptor (EGFR) phosphorylation, rather than strong, transient phosphorylation, strongly induced phosphorylation of the ribosomal protein S6, a molecule downstream of Akt. Using frequency response analysis, we found that a three-component Akt pathway exhibited the property of a low-pass filter and that this property could explain decoupling of the peak amplitudes of receptor phosphorylation and that of downstream effectors. Furthermore, we found that lapatinib, an EGFR inhibitor used as an anticancer drug, converted strong, transient Akt phosphorylation into weak, sustained Akt phosphorylation, and, because of the low-pass filter characteristics of the Akt pathway, this led to stronger S6 phosphorylation than occurred in the absence of the inhibitor. Thus, an EGFR inhibitor can potentially act as a downstream activator of some effectors.
The original paper reference is cited below:
Decoupling of receptor and downstream signals in the Akt pathway by its low-pass filter characteristics, Fujita KA, Toyoshima Y, Uda S, Ozaki Y, Kubota H, and Kuroda S, 2009, Science Signaling, 3, issue 132. PubMed ID: 20664065